RHEA:86123: AMP-dependent phosphite dehydrogenase

Enzyme classification: EC 1.20.1.2, AMP-dependent phosphite dehydrogenase
Equation: phosphite + AMP + NAD(+) = ADP + NADH + 2 H(+)
Left side:
- phosphite [phosphorous acid]: CHEBI:36361; formula H3O3P, charge 0; SMILES OP(O)O
- AMP [adenosine 5'-monophosphate(2−)]: CHEBI:456215; formula C10H12N5O7P, charge -2; SMILES Nc1ncnc2c1ncn2[C@@H]1O[C@H](COP(=O)([O-])[O-])[C@@H](O)[C@H]1O
- NAD(+) [NAD(1−)]: CHEBI:57540; formula C21H26N7O14P2, charge -1; SMILES NC(=O)c1ccc[n+]([C@@H]2O[C@H](COP(=O)([O-])OP(=O)([O-])OC[C@H]3O[C@@H](n4cnc5c(N)ncnc54)[C@H](O)[C@@H]3O)[C@@H](O)[C@H]2O)c1
Right side:
- ADP [ADP(3−)]: CHEBI:456216; formula C10H12N5O10P2, charge -3; SMILES Nc1ncnc2c1ncn2[C@@H]1O[C@H](COP(=O)([O-])OP(=O)([O-])[O-])[C@@H](O)[C@H]1O
- NADH [NADH(2−)]: CHEBI:57945; formula C21H27N7O14P2, charge -2; SMILES NC(=O)C1=CN([C@@H]2O[C@H](COP(=O)([O-])OP(=O)([O-])OC[C@H]3O[C@@H](n4cnc5c(N)ncnc54)[C@H](O)[C@@H]3O)[C@@H](O)[C@H]2O)C=CC1
- 2 x H(+) [hydron]: CHEBI:15378; formula H, charge 1; SMILES [H+]
Reaction SMILES (left to right): [H]OP(O[H])O[H].NC1=NC=NC2=C1N=CN2[C@@H]1O[C@H](COP(=O)([O-])[O-])[C@@H](O)[C@H]1O.NC(=O)C1=CC=C[N+]([C@@H]2O[C@H](COP(=O)([O-])OP(=O)([O-])OC[C@H]3O[C@@H](N4C=NC5=C4N=CN=C5N)[C@H](O)[C@@H]3O)[C@@H](O)[C@H]2O)=C1>>NC1=NC=NC2=C1N=CN2[C@@H]1O[C@H](COP(=O)([O-])OP(=O)([O-])[O-])[C@@H](O)[C@H]1O.NC(=O)C1=CN([C@@H]2O[C@H](COP(=O)([O-])OP(=O)([O-])OC[C@H]3O[C@@H](N4C=NC5=C4N=CN=C5N)[C@H](O)[C@@H]3O)[C@@H](O)[C@H]2O)C=CC1.[H+].[H+]
Status: approved, chemically balanced.
Cross-references: MetaCyc RXN-25380; KEGG R13633

Literature: PMID:37922328
